APMAP
Organism: Homo sapiens
Identifier: Q9HDC9
Protein name: Adipocyte plasma membrane-associated protein

Regulation collected from pathway and interaction resources:
Binding partners, no direction known: LOXL3 [HPRD, SPIKE; PMID 16169070]; RASA4 [HPRD, SPIKE; PMID 16169070]

Intercellular roles and location: transmembrane, transmembrane predicted